Fbxl12 (MGI:MGI:1354738)
GO-CAM causal activity model. Organism: Mus musculus.

Annotated activities:
- Fbxl12 acts causally upstream of or within ubiquitin-dependent protein catabolic process [physical interaction: PMID 10531037]
Other statements:
- Fbxl12 (located in cytoplasm) [direct assay: PMID 10531037]
- Fbxl12 (part of ubiquitin ligase complex) [physical interaction: PMID 10531037]